A human signalling or metabolic network element (an asterisk marks a variant)

Definition:
BMP2/6 -> ((ACVR2B,BMPR2)+(ACVR1,BMPR1A) -> (SMAD1,SMAD5,SMAD9) == SMAD4 => HAMP

Steps:
1) BMP2/6 (BMP2, BMP6) activates ((ACVR2B,BMPR2)+(ACVR1,BMPR1A) ((ACVR2B, BMPR2)+(ACVR1, BMPR1A).
2) ((ACVR2B,BMPR2)+(ACVR1,BMPR1A) activates (SMAD1,SMAD5,SMAD9).
3) (SMAD1,SMAD5,SMAD9) forms a complex with SMAD4.
4) SMAD4 induces expression of HAMP.

Genes:
- BMP2; bone morphogenetic protein 2 (GeneID 650)
- BMP6; bone morphogenetic protein 6 (GeneID 654)
- ACVR2B; activin A receptor type 2B (GeneID 93)
- BMPR2; bone morphogenetic protein receptor type 2 (GeneID 659)
- ACVR1; activin A receptor type 1 (GeneID 90)
- BMPR1A; bone morphogenetic protein receptor type 1A (GeneID 657)
- SMAD1; SMAD family member 1 (GeneID 4086)
- SMAD5; SMAD family member 5 (GeneID 4090)
- SMAD9; SMAD family member 9 (GeneID 4093)
- SMAD4; SMAD family member 4 (GeneID 4089)
- HAMP; hepcidin antimicrobial peptide (GeneID 57817)

Name of this network: BMP-HAMP signaling pathway
KEGG network element N01458, Homo sapiens
Type: Reference

Network maps:
- TGFB signaling (nt06507)

Pathways:
- TGF-beta signaling pathway (hsa04350)

References:
- Pantopoulos K. Inherited Disorders of Iron Overload. Front Nutr 5:103 (2018) doi:10.3389/fnut.2018.00103
- Piperno A et al. Inherited iron overload disorders. Transl Gastroenterol Hepatol 5:25 (2020) doi:10.21037/tgh.2019.11.15
